Relations of Homo sapiens KCNJ8 in Comparative Toxicogenomics Database, through Pathway Commons
Gene-to-gene relations here were derived automatically, often by joining two papers through a shared chemical. They need not mean that one gene acts on the other.

KCNJ8 has its expression controlled by NOG [PMID 27188386]; PPARA [PMID 19710929].
KCNJ8 is affected by 17beta-estradiol [PMID 17404688, 19619570, 31614463]; 2,3,7,8-tetrachlorodibenzodioxine [PMID 19619570]; 2-methylcholine [PMID 21179406]; 2-palmitoylglycerol [PMID 37199045]; 5-aza-2'-deoxycytidine [PMID 19151715, 23300844]; CGP 52608 [PMID 28238834]; Manganese [PMID 32659473]; Silver [PMID 26551752]; Vitamin E [PMID 19244175]; aflatoxin B1 [PMID 22100608, 27153756]; all-trans-retinoic acid [PMID 23724009]; benzo[a]pyrene [PMID 27901495]; bisphenol A [PMID 27685785]; carbamazepine [PMID 25979313]; cisplatin [PMID 23300844]; copper(II) sulfate [PMID 19549813]; cyclosporin A [PMID 20106945, 27989131]; deguelin [PMID 33512557]; dorsomorphin [PMID 27188386]; doxorubicin [PMID 29803840]; glyburide [PMID 20050851]; hydrogen peroxide [PMID 20044591]; lead(0) [PMID 37386098]; nickel atom [PMID 25583101]; paracetamol [PMID 29067470].
KCNJ8 is affected by pirinixic acid [PMID 19710929]; progesterone [PMID 17404688, 19690047]; rotenone [PMID 29955902]; sarin [PMID 19522546]; silicon dioxide [PMID 25895662]; sulforaphane [PMID 31838189]; tamoxifen [PMID 14699072, 17555576]; trichostatin A [PMID 24935251, 27188386]; triclosan [PMID 29596926, 30510588]; valproic acid [PMID 23179753, 24383497, 24935251, 25979313, 26272509, 27188386 and 2 more]; vorinostat [PMID 27188386].
KCNJ8 is in a complex with RORA.